Organism: Homo sapiens
Source: CollecTRI2
Regulator class: candidate transcription cofactor
Content: signed links from curated resources and from text mining of abstracts (ExTRI2); counts in brackets are statements of an increase or a decrease

Repressed targets (1):
- STAT3 (signal transducer and activator of transcription 3): ExTRI2; PMID 30731284

Regulator: FAM220A (family with sequence similarity 220 member A)
